Cdc42bpa (MGI:MGI:2441841)
Organism: Mus musculus
Type: Gene Ontology causal activity model

Annotated activities:
- Cdc42bpa acts causally upstream of or within nuclear migration [PMID 15882626]
- Cdc42bpa acts causally upstream of or within microtubule cytoskeleton organization [PMID 15882626]